Widely distributed
Organism: Homo sapiens
Source: UniProt tissue, tissue

Members (7):
1. CC2D1B, CFL1, CLDND1, DSTN, DSTYK, INHA, NME4